HSD17B8 (Homo sapiens): relations recorded in Comparative Toxicogenomics Database
This database curates links between chemicals and genes. Its gene-to-gene pairs are inferred by rule, often only because both genes are linked to the same chemical, so the cited papers may not show a direct effect.

HSD17B8 has its expression controlled by ESR2 [PMID 20884965]; NOG [PMID 27188386]; SOD2; TGFB1 [PMID 30165855].
HSD17B8 is affected by 17beta-estradiol [PMID 30165855]; Arsenic [PMID 32525701]; Arsenic Trioxide [PMID 27829220]; CGP 52608 [PMID 28238834]; Lactic Acid [PMID 30851411]; N-acetyl-L-cysteine [PMID 18829485]; Selenium [PMID 19244175]; Vitamin E [PMID 19244175]; aristolochic acid A [PMID 33212167]; atrazine [PMID 22378314]; benzo[a]pyrene [PMID 32234424]; bis(2-ethylhexyl) phthalate [PMID 28412506]; cadmium dichloride [PMID 21457566]; cisplatin [PMID 27392435]; cobalt dichloride [PMID 19376846]; copper(II) sulfate [PMID 19549813]; coumestrol [PMID 19167446]; cyclosporin A [PMID 27989131]; deguelin [PMID 33512557]; dorsomorphin [PMID 27188386]; entinostat [PMID 27188386]; genistein [PMID 20884965]; gossypol; isobutanol [PMID 29432896]; ivermectin [PMID 32959892].
HSD17B8 is affected by lead(0) [PMID 31636367]; mercury dibromide [PMID 26272509, 27188386]; methylmercury chloride [PMID 23458150, 28001369]; mifepristone [PMID 17584828]; p-chloromercuribenzoic acid [PMID 26272509, 27188386]; paracetamol [PMID 29067470]; phenylmercury acetate [PMID 26272509, 27188386]; sunitinib [PMID 31533062]; thifluzamide [PMID 33512557]; tris(2-butoxyethyl) phosphate [PMID 29024780]; tunicamycin [PMID 29453283]; urethane [PMID 28818685]; valproic acid [PMID 19101580, 21427059, 23179753, 25979313, 27188386, 29154799].
HSD17B8 is in a complex with RORA.